DGKG (Homo sapiens): relations recorded in HumanCyc
The pairs below are inferred automatically from reactions and complexes. Any citations are for those, not for the pair itself.

DGKG catalyses a step that follows the step catalysed by CEL; LIPC; LIPE [PMID 8812477]; LIPF; LIPG; LPL [PMID 1969408]; PLCB1 [PMID 1333955, 1374290, 1376928, 1599430, 1644792, 1705565 and 24 more]; PLCB2 [PMID 1333955, 1374290, 1376928, 1599430, 1644792, 1705565 and 24 more]; PLCB3 [PMID 1333955, 1374290, 1376928, 1599430, 1644792, 1705565 and 40 more]; PLCB4 [PMID 1333955, 1644792, 2167438, 2175712, 2550068, 2841328 and 32 more]; PLCD1 [PMID 1333955, 1644792, 2167438, 2175712, 2550068, 2841328 and 33 more]; PLCD3 [PMID 1333955, 1644792, 2167438, 2175712, 2550068, 2841328 and 32 more]; PLCD4 [PMID 1644792, 2167438, 7607669, 7612006, 7633416, 7789993 and 16 more]; PLCE1 [PMID 1333955, 1644792, 2167438, 2175712, 2550068, 2841328 and 32 more]; PLCG1 [PMID 1333955, 1644792, 2167438, 2175712, 2550068, 2841328 and 32 more]; PLCG2 [PMID 1333955, 1374290, 1376928, 1599430, 1644792, 1705565 and 41 more]; PLCH1 [PMID 1333955, 1644792, 2167438, 2175712, 2550068, 2841328 and 32 more]; PLCH2 [PMID 1333955, 1644792, 2167438, 2175712, 2550068, 2841328 and 32 more]; PLCZ1 [PMID 1333955, 1644792, 2167438, 2175712, 2550068, 2841328 and 32 more]; PNLIP [PMID 10769148]; PNLIPRP2; PNLIPRP3; PNPLA2; PNPLA3; PNPLA4.
DGKG catalyses a step that follows the step catalysed by SAMD8; SGMS1 [PMID 14685263, 17449912]; SGMS2 [PMID 2175712, 4339164, 4817756, 8626548, 11080611, 14685263 and 5 more].
DGKG catalyses a step that precedes the step catalysed by CDS1 [PMID 9115637]; CDS2 [PMID 9889000]; PCNA [PMID 9889000]; PROKR2 [PMID 9889000]; TMEM230 [PMID 9889000].
DGKG controls consumption of 1,2-diacyl-sn-glycerol [PMID 2175712, 8626548, 11080611, 18062770].
DGKG controls production of 1,2-diacyl-sn-glycerol 3-phosphate [PMID 2175712, 8626548, 11080611, 18062770].